Pathway: AMP biosynthesis via de novo pathway
Organism: Campylobacter jejuni (strain RM1221)

Class: Purine metabolism

Sub-pathway: AMP from IMP
Step 1 of 2: Adenylosuccinate synthetase, gene purA (CJE1671), UniProt Q5HST3, EC 6.3.4.4
  IMP + L-aspartate + GTP = N(6)-(1,2-dicarboxyethyl)-AMP + GDP + phosphate + 2 H(+) [RHEA:15753]
  Cofactors: Mg(2+)
  Location: Cytoplasm
  Evidence for the pathway: by sequence model
